MNXR192145: alpha-galactosidase

Reaction: a lactosylceramide (MNXM1108013) + D-galactose (MNXM1108176) = a globotriosylceramide (MNXM1371200) + H2O (WATER)
Not balanced or not checked.
Compounds:
- a lactosylceramide (MNXM1108013; metacycM:Lactosyl-Ceramides), C31H56NO13*, charge 0, SMILES [*]C(=O)N[C@@H](CO[C@@H]1O[C@H](CO)[C@@H](O[C@@H]2O[C@H](CO)[C@H](O)[C@H](O)[C@H]2O)[C@H](O)[C@H]1O)[C@H](O)/C=C/CCCCCCCCCCCCC
- D-galactose (MNXM1108176; chebi:4139), C6H12O6, charge 0, SMILES OC[C@H]1OC(O)[C@H](O)[C@@H](O)[C@H]1O
- a globotriosylceramide (MNXM1371200; metacycM:D-GALACTOSYL-14-D-GALACTOSYL-14-D-), C37H66NO18*, charge 0, SMILES [*]C(=O)N[C@@H](CO[C@@H]1O[C@H](CO)[C@@H](O[C@@H]2O[C@H](CO)[C@H](O[C@H]3O[C@H](CO)[C@H](O)[C@H](O)[C@H]3O)[C@H](O)[C@H]2O)[C@H](O)[C@H]1O)[C@H](O)/C=C/CCCCCCCCCCCCC
- H2O (WATER; mnx:WATER), H2O, charge 0, SMILES [H]O[H]
EC numbers: 3.2.1.22 (alpha-galactosidase)

The same reaction in each source database:
- MetaCyc 3.2.1.47-RXN: a globotriosylceramide + H2O => a lactosylceramide + D-galactopyranose
